Cortocotropin releasing factor receptor signaling pathway
Source: PANTHER, through Pathway Commons. Organism: Homo sapiens.
Genes (30): CRH, CRHR1, CRHR2, GNA11, GNA14, GNAL, GNAQ, GNB1, GNB2, GNB3, GNB4, GNB5, GNG10, GNG12, GNG2, GNG3, GNG4, GNG5, GNG7, GNG8, GNGT2, POMC, SNAP23, SNAP25, SNAP29, STX3, VAMP1, VAMP2, VAMP3, VAMP8
Small molecules (1): calcium(2+)
These relations were computed from reaction records, so a cited paper may support only one of the underlying steps.

Binary relations derived from the pathway's reactions:
calcium(2+) affects POMC [PMID 9207799, 14463577]; SNAP23 [PMID 18692471, 21762455, 23613522, 24319447, 25083866]; SNAP25, SNAP29, STX3, VAMP1, VAMP2, VAMP3, VAMP8.
Each of SNAP23, SNAP25, SNAP29, STX3, VAMP1, VAMP2, VAMP3, VAMP8 changes the state of POMC.
Found in complexes with one another: CRH, CRHR1, GNA11.
Found in complexes with one another: CRH, CRHR2, GNA14.
Found in complexes with one another: CRH, CRHR1, GNAL.
Found in complexes with one another: CRH, CRHR1, GNAQ.
Found in complexes with one another: CRH, CRHR1, GNB1.
Found in complexes with one another: CRH, CRHR1, GNB2.
Found in complexes with one another: CRH, CRHR1, GNB3.
Found in complexes with one another: CRH, CRHR1, GNB4.
Found in complexes with one another: CRH, CRHR1, GNB5.
Found in complexes with one another: CRH, CRHR1, GNG10.
Found in complexes with one another: CRH, CRHR1, GNG12.
Found in complexes with one another: CRH, CRHR1, GNG2.
Found in complexes with one another: CRH, CRHR1, GNG3.
Found in complexes with one another: CRH, CRHR1, GNG4.
Found in complexes with one another: CRH, CRHR1, GNG5.
Found in complexes with one another: CRH, CRHR1, GNG7.
Found in complexes with one another: CRH, CRHR1, GNG8.
Found in complexes with one another: CRH, CRHR1, GNGT2.
Found in complexes with one another: CRHR1, GNA14.
Found in complexes with one another: CRHR2, GNA11.
Found in complexes with one another: CRHR2, GNAL.
Found in complexes with one another: CRHR2, GNAQ.
Found in complexes with one another: CRHR2, GNB1.
Found in complexes with one another: CRHR2, GNB2.
Found in complexes with one another: CRHR2, GNB3.
Found in complexes with one another: CRHR2, GNB4.
Found in complexes with one another: CRHR2, GNB5.
Found in complexes with one another: CRHR2, GNG10.
Found in complexes with one another: CRHR2, GNG12.
Found in complexes with one another: CRHR2, GNG2.
Found in complexes with one another: CRHR2, GNG3.
Found in complexes with one another: CRHR2, GNG4.
Found in complexes with one another: CRHR2, GNG5.
Found in complexes with one another: CRHR2, GNG7.
Found in complexes with one another: CRHR2, GNG8.
Found in complexes with one another: CRHR2, GNGT2.